mitogen-activated protein kinase-activated protein kinase 2
KEGG ortholog K04443
Symbol: MAPKAPK2
EC: 2.7.11.1

[Pathways]
- MAPK signaling pathway (map04010)
- Efferocytosis (map04148)
- Cellular senescence (map04218)
- Axon regeneration (map04361)
- VEGF signaling pathway (map04370)
- C-type lectin receptor signaling pathway (map04625)
- Neurotrophin signaling pathway (map04722)
- Kaposi sarcoma-associated herpesvirus infection (map05167)
- Viral carcinogenesis (map05203)

[Functional classification]
- KEGG Orthology (KO) > Brite Hierarchies > Protein families: metabolism > Protein kinases
- Enzymes > 2. Transferases > 2.7  Transferring phosphorus-containing groups > 2.7.11  Protein-serine/threonine kinases > 2.7.11.1  non-specific serine/threonine protein kinase
- Protein kinases > Serine/threonine kinases: CAMK group > MAPKAPK family [OT]

[Genes in model organisms]
- Homo sapiens (human): MAPKAPK2
- Mus musculus (house mouse): Mapkapk2
- Drosophila melanogaster (fruit fly): MAPk-Ak2
- Caenorhabditis elegans (nematode): mak-2
- Rattus norvegicus (rat): Mapkapk2
- Danio rerio (zebrafish): mapkapk2a, mapkapk2b

[References]
- Zu YL et al. The primary structure of a human MAP kinase activated protein kinase 2. Biochem Biophys Res Commun 200:1118-24 (1994) PMID:8179591
